An enzyme

Name of this enzyme: EC 3.4.4.17 (no accepted name)
EC 3.4.4.17
Class: Hydrolases > Acting on peptide bonds (peptidases) > Peptidyl peptide hydrolases (deleted sub-subclass)

## Comment
- Transferred entry: aspergillopeptidase A. Now covered by the microbial aspartic proteinases EC 3.4.23.20 (penicillopepsin), EC 3.4.23.21 (rhizopuspepsin), EC 3.4.23.22 (endothiapepsin), EC 3.4.23.23 (mucorpepsin), EC 3.4.23.24 (candidapepsin), EC 3.4.23.25 (saccharopepsin), EC 3.4.23.26 (rhodotorulapepsin), EC 3.4.21.103 (physarolisin), EC 3.4.23.28 (acrocylindropepsin), EC 3.4.23.29 (polyporopepsin) and EC 3.4.23.30 (pycnoporopepsin)

## History
- EC 3.4.4.17 created 1961, deleted 1972
